RHEA:24412: 4-(hydroxymethyl)benzenesulfonate dehydrogenase

Enzyme classification: EC 1.1.1.257, 4-(hydroxymethyl)benzenesulfonate dehydrogenase
Equation: 4-(hydroxymethyl)benzenesulfonate + NAD(+) = 4-formylbenzenesulfonate + NADH + H(+)
Participants:
- 4-(hydroxymethyl)benzenesulfonate: CHEBI:11944; formula C7H7O4S, charge -1; SMILES O=S(=O)([O-])c1ccc(CO)cc1
- NAD(+) [NAD(1−)]: CHEBI:57540; formula C21H26N7O14P2, charge -1; SMILES NC(=O)c1ccc[n+]([C@@H]2O[C@H](COP(=O)([O-])OP(=O)([O-])OC[C@H]3O[C@@H](n4cnc5c(N)ncnc54)[C@H](O)[C@@H]3O)[C@@H](O)[C@H]2O)c1
- 4-formylbenzenesulfonate: CHEBI:11987; formula C7H5O4S, charge -1; SMILES O=Cc1ccc(S(=O)(=O)[O-])cc1
- NADH [NADH(2−)]: CHEBI:57945; formula C21H27N7O14P2, charge -2; SMILES NC(=O)C1=CN([C@@H]2O[C@H](COP(=O)([O-])OP(=O)([O-])OC[C@H]3O[C@@H](n4cnc5c(N)ncnc54)[C@H](O)[C@@H]3O)[C@@H](O)[C@H]2O)C=CC1
- H(+) [hydron]: CHEBI:15378; formula H, charge 1; SMILES [H+]
Reaction SMILES (left to right): O=S(=O)([O-])C1=CC=C(CO)C=C1.NC(=O)C1=CC=C[N+]([C@@H]2O[C@H](COP(=O)([O-])OP(=O)([O-])OC[C@H]3O[C@@H](N4C=NC5=C4N=CN=C5N)[C@H](O)[C@@H]3O)[C@@H](O)[C@H]2O)=C1>>[H]C(=O)C1=CC=C(S(=O)(=O)[O-])C=C1.NC(=O)C1=CN([C@@H]2O[C@H](COP(=O)([O-])OP(=O)([O-])OC[C@H]3O[C@@H](N4C=NC5=C4N=CN=C5N)[C@H](O)[C@@H]3O)[C@@H](O)[C@H]2O)C=CC1.[H+]
Status: approved, chemically balanced.
Gene Ontology function: GO:0018462 4-(hydroxymethyl)benzenesulfonate dehydrogenase activity
Cross-references: KEGG R05271; MetaCyc SOLDEHYD-RXN

Enzymes curated in Swiss-Prot (1 proteins, 1 organisms):
- Comamonas testosteroni (Pseudomonas testosteroni): tsaC1, 4-(hydroxymethyl)benzenesulfonate dehydrogenase TsaC1/TsaC2 (P94681; physiological direction left-to-right; experimental; PMID:8828208)

Literature: PMID:8828208
